The Solute:Sodium Symporter (SSS) Family (TC 2.A.21) (part 1 of 2)
============================================================

Transporter Classification Database family. Class 2: Electrochemical Potential-driven Transporters; subclass 2.A: Porters (uniporters, symporters, antiporters). Superfamily: APC Superfamily. 59 transport systems.

2.A.21.1.1  Pantothenate:Na+ symporter, PanF (Vallari and Rock 1985; Jackowski and Alix 1990; Reizer et al. 1991).
  Example: PanF of E. coli [Bacteria]
  Substrates: pantothenate
  Protein: panF (P16256) - Sodium/pantothenate symporter - Escherichia coli (strain K12) - 13 TMS - Cell inner membrane / Multi-pass membrane protein
  PMIDs: 2193919, 9278503, 16738553, 8226664, 15919996
  Pfam: PF00474

2.A.21.2.1  Proline:Na+ symporter, PutP (Jung et al., 2012). Extracellular loop 4 (eL4) controls periplasmic entry of substrate to the binding site (Raba et al. 2014). Interactions between the tip of eL4 and the peptide backbone at the end of TMS 10 participate in coordinating conformational alterations underlying the alternating access mechanism of transport (Bracher et al. 2016). TMS 6 plays a central role in substrate (both Na+ and proline) binding and release on the inner side of the membrane, and functionally relevant amino acids have been identified (Bracher et al. 2016).
  Example: PutP of E. coli [Bacteria]
  Substrates: proline
  Protein: putP (P07117) - Sodium/proline symporter - Escherichia coli (strain K12) - 13 TMS - Cell inner membrane / Multi-pass membrane protein
  PMIDs: 3302614, 8905232, 9278503, 16738553, 1400239, 3325781, 3053687, 3053649, 1567896, 8119910, 16079137, 15919996
  Pfam: PF00474

2.A.21.2.2  Sodium/proline symporter (Proline permease)
  Example: PutP of Staphylococcus aureus [Bacteria]
  Substrates: sodium(1+), proline
  Protein: putP (Q7A4Q7) - Sodium/proline symporter - Staphylococcus aureus (strain N315) - 13 TMS - Cell membrane / Multi-pass membrane protein
  PMIDs: 11418146
  Pfam: PF00474

2.A.21.2.3  L-proline uptake porter, PutP. Proline is used via this system as a carbon and nitrogen source. Induced by proline (Johnson et al. 2008).
  Example: PutP of Pseudomonas aeruginoas [Proteobacteria]
  Substrates: L-proline
  Protein: putP (Q9I5F5) - Sodium/proline symporter PutP - Pseudomonas aeruginosa (strain ATCC 15692 / PAO1 / 1C / PRS 101 / LMG 12228) - 13 TMS - Membrane / Multi-pass membrane protein

2.A.21.2.4  The high affinity nutritional proline uptake porter, PutP. PutP is inducible by external (but not internal) proline in a poorly defined process dependent on PutR (Moses et al. 2012).
  Example: PutP of Bacillus subtilis [Firmicutes]
  Substrates: proline
  Protein: J7JIE8 - Proline permease - Bacillus subtilis QB928 - 12 TMS - Membrane / Multi-pass membrane protein

2.A.21.2.5  Proline uptake porter, OpuE (YerK) (von Blohn et al. 1997). Regulated by osmotic stress (high osmolarity). Induction involves σB and σA (Spiegelhalter and Bremer 1998).
  Example: OpuE of Bacillus subtilis [Firmicutes]
  Substrates: proline
  Protein: M1TZ79 - Proline transporter OpuE - Bacillus subtilis subsp. subtilis 6051-HGW - 13 TMS - Membrane / Multi-pass membrane protein

2.A.21.2.6  High affinity proline-specific Na+:proline symporter, PutP (Rivera-Ordaz et al. 2013). Proline is a preferred source of energy for this microaerophilic bacterium. PutP is efficiently inhibited by the proline analogs, 3,4-dehydro-D,L-proline and L-azetidine-2-carboxylic acid.
  Example: PutP of Helicobacter pylori [Proteobacteria]
  Substrates: sodium(1+), proline
  Protein: O24896 - Proline permease (PutP) - Helicobacter pylori (strain ATCC 700392 / 26695) - 13 TMS - Membrane / Multi-pass membrane protein

2.A.21.2.7  Sodium:proline symporter of 428 aas and 11 TMSs
  Example: Proline uptake porter of Methanosarcina mazei (Methanosarcina frisia)
  Substrates: sodium(1+), proline
  Protein: Q8PXA6 - Sodium/proline symporter - Methanosarcina mazei (strain ATCC BAA-159 / DSM 3647 / Goe1 / Go1 / JCM 11833 / OCM 88) - 11 TMS

2.A.21.3.1  Glucose or galactose:Na+ symporter, SGLT1 (galactose > glucose > fucose). Cotransports water against an osmotic gradient (Naftalin, 2008). SGLT1 harbors a water channel (Barta et al. 2022). TMS IV of the high-affinity sodium-glucose cotransporter participates in sugar binding (Liu et al., 2008) and also participates in the uptake of resveratrol, an anti atherosclerosis polyphenol (Chen et al. 2013). hSGLT1 is expressed as a disulfide bridged homodimer via C355; a portion of the intracellular 12-13 loop is re-entrant and readily accessible from the extracellular milieu (Sasseville et al. 2016). Possibly, the extracellular loop between TMS 12 and TMS 13 participates in the sugar transport of SGLT1 (Nagata and Hata 2006). SGLT1 also transports water efficiently. Calculation of the unitary water channel permeability, pf, yielded similar values for cell and proteoliposome experiments. The absence of glucose, Na+, a membrane potential in vesicles, or the directionality of water flow did not grossly altered the pf. Such a weak dependence on protein conformation indicates that a water-impermeable occluded state (glucose and Na+ in their binding pockets) lasts for only a minor fraction of the transport cycle or, alternatively, that occlusion of the substrate does not render the transporter water-impermeable (Erokhova et al. 2016). the ortholog from grass carp (Ctenopharyngodon idellus) of 465 aas and 12 putative TMSs is 80% identical and is found in the anterior and mid intestine (Liang et al. 2020). Sodium-dependent glucose transporter 1 and glucose transporter 2 mediate intestinal transport of quercetrin (Li et al. 2020). Cardiac SGLT1 does not contribute appreciably to overall glucose uptake (Ferté et al. 2021). Collective domain motion facilitates water transport in SGLT1 (Sever and Merzel 2023). Ferulic acid-grafted chitosan (FA-g-CS) stimulates the transmembrane transport of anthocyanins by SGLT1 and GLUT2 (Ma et al. 2022). SLC5A1 and SLC5A3 are involved in glioblastoma cell migration, thereby complementing the migration-associated transportome, suggesting that SLC inhibition may be a promising approach for treatment (Brosch et al. 2022). SGLT1 mediates the absorption of water, yet the mechanism and the effect of inhibitors is not well defined. Sever and Merzel 2023 determined the influence of the energetic and dynamic properties of SGLT1 as they are influenced by selected sugar uptake inhibitors on water permeation. variants of Slc5A1 give rise to Congenital Glucose-Galactose Malabsorption (Hoşnut et al. 2023). Soluble β-glucan fibers modulate blood glucose regulation and intestinal permeability (Marcobal et al. 2024). A small library of glycoderivative putative ligands of SGLT1 has been prepared, and a preliminary biological evaluation has been conducted (D'Orazio and La Ferla 2024). The effectiveness of sodium-glucose co-transporter 2 inhibitors on cardiorenal outcomes has been reviewed (Ali et al. 2024).
  Example: SLC5A1 of Homo sapiens [Animals]
  Substrates: anthocyanin cation, water, resveratrol, quercitrin, fucose, D-glucopyranose, D-galactopyranose
  Protein: SLC5A1 (P13866) - Sodium/glucose cotransporter 1 - Homo sapiens (Human) - 14 TMS - Membrane / Multi-pass membrane protein
  OMIM: 182380, 606824
  PMIDs: 2490366, 8195156, 15461802, 14702039, 10591208, 8567640, 2008213, 10036327, 11406349
  Pfam: PF00474

2.A.21.3.2  Glucose or galactose:Na+ symporter, SglS or SglT of 543 aas and 14 TMSs (Turk et al. 2006). The 3.0 Å structure is known (Faham et al., 2008). Sodium exit causes a reorientation of transmembrane helix 1 that opens an inner gate required for substrate exit (Veenstra et al. 2004; Watanabe et al., 2010). The involvement of aromatic residue pi interactions, especially with Na+ binding, has been examined (Jiang et al. 2012). Its function has been compared with that of LacZ of E. coli (Abramson and Wright 2021).
  Example: SglS of Vibrio parahaemolyticus [Bacteria]
  Substrates: sodium(1+), glucose, galactose
  Protein: sglT (P96169) - Sodium/glucose cotransporter - Vibrio parahaemolyticus - 14 TMS - Cell membrane / Multi-pass membrane protein
  Structures: 3DH4, 2XQ2
  PMIDs: 8652595, 10835424, 10757971
  Pfam: PF00474

2.A.21.3.3  Nucleoside or glucose(?):Na+ symporter
  Example: SNST of Oryctolagus cuniculus [Animals]
  Substrates: sodium(1+), nucleoside, glucose
  Protein: SLC5A2 (P26430) - Sodium/glucose cotransporter 2 - Oryctolagus cuniculus (Rabbit) - 14 TMS - Membrane / Multi-pass membrane protein
  PMIDs: 1740408
  Pfam: PF00474

2.A.21.3.4  Glucose:Na+ symporter 3 (low affinity)
  Example: SAAT1 of Sus scrofa [Animals]
  Substrates: sodium(1+), glucose
  Protein: SLC5A4 (P31636) - Solute carrier family 5 member 4 - Sus scrofa (Pig) - 14 TMS - Membrane / Multi-pass membrane protein
  PMIDs: 8420925, 8077195
  Pfam: PF00474

2.A.21.3.5  Myoinositol:Na+ symporter, SMIT1 (Aouameur et al., 2007).
  Example: SMIT of Canis familiaris [Animals]
  Substrates: sodium(1+), myo-inositol
  Protein: SLC5A3 (P31637) - Sodium/myo-inositol cotransporter - Canis lupus familiaris (Dog) (Canis familiaris) - 14 TMS - Membrane / Multi-pass membrane protein
  PMIDs: 1372904
  Pfam: PF00474

2.A.21.3.6  Myoinositol:Na+ symporter, SMIT2 (also transports D-chiro-inositol, D-glucose and D-xylose) (Coady et al., 2002; Aouameur et al., 2007). A 5-state model includes cooperative binding of Na+, strong apparent asymmetry of the energy barriers, a rate limiting step which is likely associated with the translocation of the empty transporter, and a turnover rate of 21 s-1 (Sasseville et al. 2014). The potential for modulation of plasma myoinositol by variation in SLC5A11 has been assessed (Weston et al. 2022).
  Example: SLC5A11 of Homo sapiens [Animals]
  Substrates: sodium(1+), myo-inositol
  Protein: SLC5A11 (Q8WWX8) - Sodium/myo-inositol cotransporter 2 - Homo sapiens (Human) - 14 TMS - Membrane / Multi-pass membrane protein
  OMIM: 610238
  PMIDs: 12039040, 14702039, 15489334, 15172003, 18069935
  Pfam: PF00474

2.A.21.3.7  Putative sialic acid uptake permease, NanP (D.A. Rodionov, pers. commun.)
  Example: NanP of Vibrio fischeri (Q5E733) [Bacteria]
  Substrates: N-acetyl-beta-neuraminic acid
  Protein: nanT (Q5E733) - Sodium/sialic acid symporter NanT - Aliivibrio fischeri (strain ATCC 700601 / ES114) (Vibrio fischeri) - 13 TMS - Membrane / Multi-pass membrane protein
  PMIDs: 15703294
  Pfam: PF00474

2.A.21.3.8  The putative mannose porter, ManPll (Rodionov et al. 2010).
  Example: ManPll of Shewanella amazonensis (A1S2A8) [Proteobacteria]
  Substrates: mannose
  Protein: A1S2A8 - Na+/solute symporter - shewanella amazonensis (strain atcc baa-1098 / sb2b) - 15 TMS - Membrane / Multi-pass membrane protein
  Pfam: PF00474

2.A.21.3.9  The putative galactose porter, GalPll (Rodionov et al., 2010).
  Example: GalPll of Shewanella pealeana (A8H019) [Proteobacteria]
  Substrates: galactose
  Protein: A8H019 - SSS sodium solute transporter superfamily - shewanella pealeana (strain atcc 700345 / ang-sq1) - 13 TMS - Membrane / Multi-pass membrane protein
  Pfam: PF00474

2.A.21.3.10  Na+-dependent, smf-driven, sialic acid transporter, STM1128 (NanP) (Severi et al., 2010). Also transports the related sialic acids, N-glycolylneuraminic acid (Neu5Gc) and 3-keto-3-deoxy-d-glycero-d-galactonononic acid (KDN) (Hopkins et al. 2013).
  Example: STM1128 (NanP) of Salmonella enterica (Q8ZQ35) [Bacteria]
  Substrates: N-acetyl-beta-neuraminic acid
  Protein: Q8ZQ35 - Putative sodium/glucose cotransporter - salmonella typhimurium - 13 TMS - Membrane / Multi-pass membrane protein
  PMIDs: 11677609
  Pfam: PF00474

2.A.21.3.11  The alginate oligosaccharide uptake porter, ToaA (Wargacki et al., 2012).
  Example: ToaA in Vibrio splendida (A3UWQ1) [Bacteria]
  Protein: A3UWQ1 - Putative transporter - Vibrio splendidus 12B01 - 15 TMS - Membrane / Multi-pass membrane protein
  Pfam: PF00474

2.A.21.3.12  The alginate oligosaccharide uptake porter, ToaB (Wargacki et al., 2012).
  Example: ToaB in Vibrio splendida (A3UWQ9) [Bacteria]
  Protein: A3UWQ9 - Putative transporter - Vibrio splendidus 12B01 - 15 TMS - Membrane / Multi-pass membrane protein
  Pfam: PF00474

2.A.21.3.13  The alginate oligosaccharide uptake porter, ToaC (Wargacki et al., 2012).
  Example: ToaC in Vibrio splendida (A3UR54) [Bacteria]
  Protein: A3UR54 - Putative transporter - Vibrio splendidus 12B01 - 13 TMS - Membrane / Multi-pass membrane protein
  Pfam: PF00474

2.A.21.3.14  Sodium/myo-inositol cotransporter (Na(+)/myo-inositol cotransporter) (Sodium/myo-inositol transporter 1) (SMIT1) (Solute carrier family 5 member 3)
  Example: SLC5A3 of Homo sapiens [Animals]
  Substrates: sodium(1+), myo-inositol
  Protein: SLC5A3 (P53794) - Sodium/myo-inositol cotransporter - Homo sapiens (Human) - 14 TMS - Membrane / Multi-pass membrane protein
  PMIDs: 7789985, 9441750, 10830953
  Pfam: PF00474

2.A.21.3.15  Sodium/glucose cotransporter 5 (Na+/glucose cotransporter 5) (Solute carrier family 5 member 10)
  Example: SLC5A10 of Homo sapiens [Animals]
  Substrates: sodium(1+), glucose
  Protein: SLC5A10 (A0PJK1) - Sodium/mannose cotransporter SLC5A10 - Homo sapiens (Human) - 14 TMS - Membrane / Multi-pass membrane protein
  PMIDs: 14702039, 16625196, 15489334, 19690332
  Pfam: PF00474

2.A.21.3.16  Sodium/glucose cotransporter 2 (Na+/glucose cotransporter 2; SGLT2) of 672 aas and 14 TMSs. It is a low affinity sodium-glucose cotransporter). It shows increased expression in human diabetic nephropathy. Inhibition causes decreased renal lipid accumulation, inflamation and disease symptoms (Wang et al. 2017). It has a Na+ to glucose coupling ratio of 1:1 (Brown et al. 2019). Efficient substrate transport in the mammalian kidney is provided by the concerted action of a low affinity high capacity and a high affinity low capacity Na+/glucose cotransporter arranged in series along kidney proximal tubules. Inhibitors are antidiabetic agents (Li 2019; Singh and Singh 2020). They are also useful as theraputic agents of non-alcoholic fatty liver disease and chronic kidney disease (Kanbay et al. 2021). Marein, an active component of the Coreopsis tinctoria Nutt plant, ameliorates diabetic nephropathy by inhibiting renal sodium glucose transporter 2 and activating the AMPK signaling pathway (Guo et al. 2020). NHE-3 (TC# 2.A.53.2.18) was markedly downregulated, while the Na+-HCO3--cotransporter (NBC-1; TC# 2.A.31.2.12) and SGLT2 were upregulated after kidney transplantation (Velic et al. 2004). Pharmacological inhibition of hSGLT2 by oral small-molecule inhibitors, such as empagliflozin, leads to enhanced excretion of glucose and is widely used in the clinic to manage blood glucose levels for the treatment of type 2 diabetes. Niu et al. 2022 determined the cryoEM structure of the hSGLT2-MAP17 complex in the empagliflozin-bound state to a resolution of 2.95 Å. MAP17 interacts with transmembrane helix 13 of hSGLT2. Empagliflozin occupies both the sugar-substrate-binding site and the external vestibule to lock hSGLT2 in an outward-open conformation, thus inhibiting the transport cycle (Niu et al. 2022 ). There is no upregulation regarding host factors potentially promoting SARS-CoV-2 virus entry into host cells when the SGLT2-blocker empagliflozin, telmisartan and the DPP4-inhibitor blocker, linagliptin, are used (Xiong et al. 2022). The effectiveness of sodium-glucose co-transporter 2 inhibitors on cardiorenal outcomes has been described (Ali et al. 2024).
  Example: SLC5A2 of Homo sapiens [Animals]
  Substrates: D-glucopyranose
  Protein: SLC5A2 (P31639) - Sodium/glucose cotransporter 2 - Homo sapiens (Human) - 14 TMS - Membrane / Multi-pass membrane protein
  PMIDs: 1415574, 14614622
  Pfam: PF00474

2.A.21.3.17  Sodium/glucose cotransporter 4 (Na+/glucose cotransporter 4) (hSGLT4) (Solute carrier family 5 member 9). The involvement of aromatic residue pi interactions, especially with Na+ binding, has been examined (Jiang et al. 2012).
  Example: SLC5A9 of Homo sapiens [Animals]
  Substrates: sodium(1+), glucose
  Protein: SLC5A9 (Q2M3M2) - Sodium/glucose cotransporter 4 - Homo sapiens (Human) - 14 TMS - Membrane / Multi-pass membrane protein
  PMIDs: 15607332, 16710414, 15489334
  Pfam: PF00474

2.A.21.3.18  Low affinity sodium-glucose cotransporter (Sodium/glucose cotransporter 3) (Na+/glucose cotransporter 3) (Solute carrier family 5 member 4)
  Example: SLC5A4 of Homo sapiens [Animals]
  Substrates: sodium(1+), glucose
  Protein: SLC5A4 (Q9NY91) - Probable glucose sensor protein SLC5A4 - Homo sapiens (Human) - 14 TMS - Membrane / Multi-pass membrane protein
  PMIDs: 10591208
  Pfam: PF00474

2.A.21.3.19  The putative arabinose porter, AraP (Rodionov D.A., personal communication). Regulated by arabinose regulon AraR.
  Example: AraP (Q8AAV7) of Bacteroides thetaiotaomicron [Bacteroidetes]
  Substrates: arabinose
  Protein: Q8AAV7 - Na+/glucose cotransporter - Bacteroides thetaiotaomicron (strain ATCC 29148 / DSM 2079 / NCTC 10582 / E50 / VPI-5482) - 14 TMS - Membrane / Multi-pass membrane protein

2.A.21.3.20  NanT sialic acid transporter of 500 aas (Anba-Mondoloni et al. 2013).
  Example: NanT of Lactobacillus sakei [Firmicutes]
  Substrates: N-acetyl-beta-neuraminic acid
  Protein: Q38V35 - Putative Solute:Na(+) symporter - Lactobacillus sakei subsp. sakei (strain 23K) - 13 TMS - Membrane / Multi-pass membrane protein

2.A.21.3.21  Putative sugar:sodium symporter of 571 aas and 15 TMSs, YidK
  Example: YidK of E. coli
  Substrates: sodium(1+), UDP-sugar
  Protein: yidK (P31448) - Uncharacterized symporter YidK - Escherichia coli (strain K12) - 15 TMS - Cell inner membrane / Multi-pass membrane protein

2.A.21.3.22  Renal Na+:D-glucose symporter type 1 (Sglt1; Slc5a1) of 662 aas and 14 TMSs. The distribution in renal tissues has been reported (Althoff et al. 2007). Loop 13, which is associated with phlorizin binding, is variable, as is the interaction with this inhibitor in various species. Immunoreaction was observed in the proximal tubular segments PIa and PIIa, the early distal tubule, and the collecting tubule. Thus, Leucoraja, in contrast to the mammalian kidney, employs only SGLT1 to reabsorb D-glucose in the early, as well as in the late segments of the proximal tubule and probably also in the late distal tubule. It differs from the kidney of the close relative, Squalus acanthias, which uses SGLT2 in more distal proximal tubular segments (Althoff et al. 2007). The ortholog in Squalus acanthias (Spiny dogfish), is 88% identical and has been characterized (Althoff et al. 2006).
  Example: Sglt1 of Leucoraja erinacea (Little skate) (Raja erinacea)
  Substrates: D-glucopyranose
  Protein: Q2A687 - Solute carrier family 5 (Sodium/glucose cotransporter), member 1 - Leucoraja erinacea (Little skate) - 14 TMS

2.A.21.3.23  Kidney low affinity SGLT (Slc5a1) Na+:D-glucose symporter of 662 aas and 14 TMSs. Of the mammalian homologues, it most resembles SGLT2 (Althoff et al. 2006).
  Example: SGLT of Squalus acanthias (spiny dogfish shark)
  Substrates: sodium(1+), D-glucopyranose
  Protein: Q2A679 - Solute carrier family 5 (Sodium/glucose cotransporter), member 1 - Squalus acanthias (Spiny dogfish) - 14 TMS

2.A.21.3.24  Putative Na+:Glucose symporter of 507 aas and 14 TMSs.
  Example: Sodium:Glucose symporter of Aeromonas virus 44RR2
  Substrates: D-glucopyranose
  Protein: NP_932589.1 - hypothetical protein ST44RRORF234c - Aeromonas virus 44RR2 - 14 TMS

2.A.21.3.25  Na+/Glucose (2:1) symporter, Sglt1, of 658 aas and 14 TMSs, in a 6 + 2 + 6 TMS arrangement (Liang et al. 2021). The mRNA levels of intestinal sglt1 had a positive correlation with dietary starch levels, but the mRNA levels of renal sglt1 were opposite to those of intestinal sglt1 (Liang et al. 2021).
  Example: Sglt1 of Megalobrama amblycephala (blunt snout bream)
  Substrates: sodium(1+), glucose
  Protein: AKR15143.1 - sodium/glucose cotransporter 1 - Megalobrama amblycephala - 14 TMS